# FLT4-NRP2-VEGFD complex

Organism: Homo sapiens
Source: CORUM
Cell line: HDMVE cells
Purification: coimmunoprecipitation; colocalization by immunostaining
Reference: PMID 16816121

Both, VEGF-C- and VEGF-D, bind to the coreceptor NRP2 and colocalize together with VEGFR-3 (FLT4)-NRP2 complexes in endocytic vesicles. Stimulation with VEGF-C- and VEGF-D induce the internalization of VEGFR-3 (FLT4) and NRP2 in endocytic vesicles.

Subunits (3):
- NRP2 (neuropilin 2): Neuropilin-2
- VEGFD (vascular endothelial growth factor D): Vascular endothelial growth factor D
- FLT4 (fms related receptor tyrosine kinase 4): Vascular endothelial growth factor receptor 3

Synonyms: NRP2-VEGFR3-VEGFD complex
Functions: angiogenesis; lymphangiogenesis; cell surface receptor protein tyrosine kinase signaling pathway; endocytic vesicle; cellular response to vascular endothelial growth factor stimulus; vascular endothelial growth factor receptor signaling pathway
